aspartate ammonia-lyase
KEGG ortholog K01744
Symbol: aspA
EC: 4.3.1.1

## Reactions catalysed
L-Aspartate <=> Fumarate + Ammonia (R00490)

## Pathways
Alanine, aspartate and glutamate metabolism (map00250)
Metabolic pathways (map01100)

## Functional classification
Enzymes > 4. Lyases > 4.3  Carbon-nitrogen lyases > 4.3.1  Ammonia-lyases > 4.3.1.1  aspartate ammonia-lyase

## Genes in model organisms
Escherichia coli K-12 MG1655: aspA
Bacillus subtilis subsp. subtilis 168: aspA
Pseudomonas aeruginosa PAO1: aspA

## Cross-references
COG: COG1027
GO: 0008797

## References
Woods SA et al. Structural and functional relationships between fumarase and aspartase. Nucleotide sequences of the fumarase (fumC) and aspartase (aspA) genes of Escherichia coli K12. Biochem J 237:547-57 (1986) PMID:3541901
